A biochemical reaction

Equation:
ATP + L-Arginine + L-Amino acid <=> ADP + Orthophosphate + L-Arginyl-L-amino acid

Compounds:
- ATP (C00002, C10H16N5O13P3)
- ADP (C00008, C10H15N5O10P2)
- Orthophosphate (C00009, H3PO4)
- L-Arginine (C00062, C6H14N4O2)
- L-Amino acid (C00151, C2H4NO2R)
- L-Arginyl-L-amino acid (C21099, C8H16N5O3R)

Substrate-product pairs:
- ATP / ADP (RC00002)
- L-Amino acid / L-Arginyl-L-amino acid (RC00064)
- L-Arginine / L-Arginyl-L-amino acid (RC00141)

This reaction is L-arginine:L-amino-acid ligase (ADP-forming).
KEGG reaction R11085

Enzymes:
- L-arginine-specific L-amino acid ligase (EC 6.3.2.48)

Cross-references:
- RHEA: 44339
